hsa-miR-1324
Homo sapiens, miRTarBase

Content: experimentally tested microRNA to target interactions; genes are those of the organism named

Weak evidence from HITS-CLIP, PMID 19536157 (8):
CES4A, DCTPP1, DDX42, FAM3D, PURA, RBMS3, TEAD1, XRCC5

Weak evidence from HITS-CLIP, PMID 21572407 (2):
TRPV2, DCAF4L1

Weak evidence from HITS-CLIP, PMID 23313552 (6):
SOX12, ZYG11A, SMAD2, SELENOI, APLP2, GTF3C4

Weak evidence from HITS-CLIP, PMID 23824327 (10):
- TMEM213 (transmembrane protein 213)
- SPATS2 (spermatogenesis associated serine rich 2)
- SLITRK4 (SLIT and NTRK like family member 4)
- HECTD3 (HECT domain E3 ubiquitin protein ligase 3)
- CHORDC1 (cysteine and histidine rich domain containing 1)
- MDM2 (MDM2 proto-oncogene)
- MLLT6 (MLLT6, PHD finger containing)
- NR2F6 (nuclear receptor subfamily 2 group F member 6)
- ZNF274 (zinc finger protein 274)
- SLIT1 (slit guidance ligand 1)

Weak evidence from HITS-CLIP, PMID 24906430 (2):
BACH2, MRRF

Weak evidence from HITS-CLIP, PMID 28735896 (2):
HSF2, VGLL3

Weak evidence from PAR-CLIP, PMID 20371350 (14):
AFF1 CNGA4 MAP2K6 MED4 NAP1L4 NBPF1 NBPF10 NBPF11 NBPF12 NBPF14 NBPF15 NBPF3 PRC1 SDE2

Weak evidence from PAR-CLIP, PMID 21572407 (7):
- BICD2 (BICD cargo adaptor 2)
- CALM1 (calmodulin 1)
- CDK17 (cyclin dependent kinase 17)
- MED19 (mediator complex subunit 19)
- SPATA2 (spermatogenesis associated 2)
- TMEM81 (transmembrane protein 81)
- UHMK1 (U2AF homology motif kinase 1)

Weak evidence from PAR-CLIP, PMID 22012620 (11):
CPT1A NLGN4X PARM1 PDE4D MPO ARHGAP27 P2RX7 MTHFD2 PDCL TBPL2 POLD3

Weak evidence from PAR-CLIP, PMID 22100165 (1):
HACD3

Weak evidence from PAR-CLIP, PMID 22291592 (5):
ELP3, AGO1, GOT1, COL9A1, POLM

Weak evidence from PAR-CLIP, PMID 23446348 (6):
CSDC2 FERMT2 IRF4 SLC24A4 TSR1 ZNF202

Weak evidence from PAR-CLIP, PMID 23592263 (23):
AVL9, CACNB1, CHAC1, DUSP7, FBXO21, FEM1A, HDGF, HILPDA, JOSD1, LLGL2, MEF2D, MEX3A, OLIG3, POLQ, POLR2D, PTP4A1, RPUSD2, SET, SLC29A1, TEX9, URM1, VMP1, VPS28

Weak evidence from PAR-CLIP, PMID 23708386 (1):
SLC1A2

Weak evidence from PAR-CLIP, PMID 26701625 (19):
- RALY (RALY heterogeneous nuclear ribonucleoprotein)
- CLDN4 (claudin 4)
- GIGYF1 (GRB10 interacting GYF protein 1)
- FOXK1 (forkhead box K1)
- SMC1A (structural maintenance of chromosomes 1A)
- TMEM184B (transmembrane protein 184B)
- RNPS1 (RNA binding protein with serine rich domain 1)
- PLEKHA6 (pleckstrin homology domain containing A6)
- SEC61A1 (SEC61 translocon subunit alpha 1)
- TRMT5 (tRNA methyltransferase 5)
- PLXNB1 (plexin B1)
- MAVS (mitochondrial antiviral signaling protein)
- RAB43 (RAB43, member RAS oncogene family)
- E2F1 (E2F transcription factor 1)
- RPS5 (ribosomal protein S5)
- RHBDD1 (rhomboid domain containing 1)
- PWWP3A (PWWP domain containing 3A, DNA repair factor)
- NECTIN1 (nectin cell adhesion molecule 1)
- IP6K1 (inositol hexakisphosphate kinase 1)

Weak evidence from PAR-CLIP, PMID 27292025 (14):
ADAR, CABP5, CCDC15, DUSP2, KLHL38, KSR2, MDK, NAA10, PIP4K2C, PRR5-ARHGAP8, RFK, STK25, TACC2, TMEM138
